sulindac sulfide
Canis lupus familiaris, Comparative Toxicogenomics Database, MeSH C025462

Effects on cell and tissue processes:
- sulindac sulfide results in decreased cell population proliferation, in Kidney, Cell Line (PMID 11844707)
- sulindac sulfide results in decreased cell population proliferation, in Kidney, Cell Line, Transformed (PMID 11844707)
